Drug: Epidihydrocholesterin (JAN)
KEGG drug D01527
Also called: Dihydrin (TN)

Properties
  Formula: C27H48O
  Exact mass: 388.3705
  Mol weight: 388.67

Efficacy
  Anti-inflammatory (topical, dental)

Targets
  PTGS1 (COX1)

Pathways of the targets
  Arachidonic acid metabolism (hsa00590)

Classification
  Target-based classification of drugs > Enzymes > Oxidoreductases (EC1) > Prostaglandin synthase > PTGS1 (COX1)

Comment
  Same as: C12978
  Product (mixture): D04865<JP>

Cross-references
  CAS: 516-95-0
  PubChem: 7848590
  ChEBI: 31542
  LigandBox: D01527
  NIKKAJI: J14.274C
